Organism: Oryza sativa
Source: GreenCells
Tissue: tissue not stated

Published markers (36):
- LOC_Os03g05290: -; PCMDB
- LOC_Os07g40860: -; PCMDB
- LOC_Os02g02370: -; PCMDB
- LOC_Os05g05680: -; PCMDB
- LOC_Os06g35140: -; PCMDB
- LOC_Os02g03870: -; PCMDB
- LOC_Os06g29994: -; PCMDB
- LOC_Os07g04950: -; PCMDB
- LOC_Os04g37980: -; PCMDB
- LOC_Os01g68720: -; PCMDB
- LOC_Os04g58760: -; PCMDB
- LOC_Os04g22080: -; PCMDB
- LOC_Os03g02460: -; PCMDB
- LOC_Os03g57970: -; PCMDB
- LOC_Os11g31090: -; PCMDB
- LOC_Os07g34940: -; PCMDB
- LOC_Os08g41880: -; PCMDB
- LOC_Os07g32010: -; PCMDB
- LOC_Os09g27260: -; PCMDB
- LOC_Os05g06140: -; PCMDB
- LOC_Os04g41740: -; PCMDB
- LOC_Os01g11240: -; PCMDB
- LOC_Os01g68730: -; PCMDB
- LOC_Os10g37400: -; PCMDB
- LOC_Os01g52410: -; PCMDB
- LOC_Os06g17260: -; PCMDB
- Os09g0518750: -; PCMDB
- LOC_Os07g46860: -; PCMDB
- LOC_Os01g24560: -; PCMDB
- LOC_Os03g37411: -; PCMDB
- LOC_Os04g02510: -; PCMDB
- LOC_Os03g56090: -; PCMDB
- LOC_Os01g11730: -; PCMDB
- LOC_Os07g38840: -; PCMDB
- LOC_Os03g43970: -; PCMDB
- LOC_Os04g03579: -; PCMDB

Cell type: Exodermis, tissue not stated
